Reaction: 1,2-Diacyl-sn-glycerol(14:0/16:3(6Z,9Z,12Z)) + Digalactosyldiacylglycerol (1-(9Z)-octadecenoyl,2-(9Z)-hexadecenoyl, 18:1(9Z)/16:1(9Z)) = 1,2-Diacyl-3-O-galactosyl-sn-glycerol(14:0/16:3(6Z,9Z,12Z)) + Monogalactosyldiacylglycerol (1-(9Z)-octadecenoyl,2-(9Z)-hexadecenoyl, 18:1(9Z)/16:1(9Z))
Not balanced or not checked.
Compounds:
- 1,2-Diacyl-sn-glycerol(14:0/16:3(6Z,9Z,12Z)) (MNXM1091501; biggM:12dgr140163n4)
- Digalactosyldiacylglycerol (1-(9Z)-octadecenoyl,2-(9Z)-hexadecenoyl, 18:1(9Z)/16:1(9Z)) (MNXM146384; biggM:dgdg1819Z1619Z)
- 1,2-Diacyl-3-O-galactosyl-sn-glycerol(14:0/16:3(6Z,9Z,12Z)) (MNXM1093365; biggM:mgdg140163n4)
- Monogalactosyldiacylglycerol (1-(9Z)-octadecenoyl,2-(9Z)-hexadecenoyl, 18:1(9Z)/16:1(9Z)) (MNXM147159; biggM:mgdg1819Z1619Z)

The same reaction in each source database:
- BiGG: Digalactosyldiacylglycerol (1-(9Z)-octadecenoyl,2-(9Z)-hexadecenoyl, 18:1(9Z)/16:1(9Z)) + 1,2-Diacyl-sn-glycerol(14:0/16:3(6Z,9Z,12Z)) = Monogalactosyldiacylglycerol (1-(9Z)-octadecenoyl,2-(9Z)-hexadecenoyl, 18:1(9Z)/16:1(9Z)) + 1,2-Diacyl-3-O-galactosyl-sn-glycerol(14:0/16:3(6Z,9Z,12Z))

Names: Galactolipid galactosyltransferase(18:1(9Z)/16:1(9Z))

Source identifiers: BiGG GGGT_OLE_HDE_13_h
MetaNetX MNXR157701
